EC 2.8.2.39: hydroxyjasmonate sulfotransferase

Class: Transferases (EC 2.-.-.-) > Transferring sulfur-containing groups (EC 2.8.-.-) > Sulfotransferases (EC 2.8.2.-)
Reaction catalysed:
- a 12-hydroxyjasmonate + 3'-phosphoadenylyl sulfate = a 12-sulfojasmonate + adenosine 3',5'-bisphosphate + H(+)
Rhea reactions: a 12-hydroxyjasmonate + 3'-phosphoadenylyl sulfate = a 12-sulfojasmonate + adenosine 3',5'-bisphosphate + H(+) (RHEA:52728); an 11-hydroxyjasmonate + 3'-phosphoadenylyl sulfate = an 11-sulfojasmonate + adenosine 3',5'-bisphosphate + H(+) (RHEA:52732)
Comments:
- The enzyme, charaterized from the plant Arabidopsis thaliana, also acts on 11-hydroxyjasmonate.

Swiss-Prot proteins (1 in 1 organisms):
- Arabidopsis thaliana (Mouse-ear cress): SOT15 (Q8L5A7)
